Adenosylcobalamin biosynthesis in Salmonella dublin (strain CT_02021853)

Class: Cofactor biosynthesis

Member: Cobalt transport protein CbiN, gene cbiN (SeD_A2357), UniProt B5FLZ0
  Location: Cell inner membrane; Multi-pass membrane protein
  Function: Part of the energy-coupling factor (ECF) transporter complex CbiMNOQ involved in cobalt import.
  Evidence for the pathway: by sequence model
Member: Cobyric acid synthase, gene cobQ (SeD_A2354), UniProt B5FLY7
  Function: Catalyzes amidations at positions B, D, E, and G on adenosylcobyrinic A,C-diamide. NH(2) groups are provided by glutamine, and one molecule of ATP is hydrogenolyzed for each amidation.
  Evidence for the pathway: by sequence model

Sub-pathway: precorrin-2 from uroporphyrinogen III
Step 1 of 1: Siroheme synthase, gene cysG (SeD_A3846), UniProt B5FJQ1, EC 2.1.1.107, 1.3.1.76, 4.99.1.4
  uroporphyrinogen III + 2 S-adenosyl-L-methionine = precorrin-2 + 2 S-adenosyl-L-homocysteine + H(+) [RHEA:32459]
  precorrin-2 + NAD(+) = sirohydrochlorin + NADH + 2 H(+) [RHEA:15613]
  siroheme + 2 H(+) = sirohydrochlorin + Fe(2+) [RHEA:24360]
  Evidence for the pathway: by sequence model

Sub-pathway: sirohydrochlorin from precorrin-2
Step 1 of 1: Siroheme synthase, gene cysG (SeD_A3846), UniProt B5FJQ1, EC 2.1.1.107, 1.3.1.76, 4.99.1.4
  uroporphyrinogen III + 2 S-adenosyl-L-methionine = precorrin-2 + 2 S-adenosyl-L-homocysteine + H(+) [RHEA:32459]
  precorrin-2 + NAD(+) = sirohydrochlorin + NADH + 2 H(+) [RHEA:15613]
  siroheme + 2 H(+) = sirohydrochlorin + Fe(2+) [RHEA:24360]
  Evidence for the pathway: by sequence model

Sub-pathway: cob(II)yrinate a,c-diamide from sirohydrochlorin (anaerobic route)
Step 6 of 10: Cobalt-precorrin-5B C(1)-methyltransferase, gene cbiD (SeD_A2367), UniProt B5FM00, EC 2.1.1.195
  Co-precorrin-5B + S-adenosyl-L-methionine = Co-precorrin-6A + S-adenosyl-L-homocysteine [RHEA:26285]
  Function: Catalyzes the methylation of C-1 in cobalt-precorrin-5B to form cobalt-precorrin-6A.
  Evidence for the pathway: by sequence model

Sub-pathway: adenosylcobalamin from cob(II)yrinate a,c-diamide
Step 7 of 7: Adenosylcobinamide-GDP ribazoletransferase, gene cobS (SeD_A2352), UniProt B5FLY5, EC 2.7.8.26
  alpha-ribazole + adenosylcob(III)inamide-GDP = adenosylcob(III)alamin + GMP + H(+) [RHEA:16049]
  alpha-ribazole 5'-phosphate + adenosylcob(III)inamide-GDP = adenosylcob(III)alamin 5'-phosphate + GMP + H(+) [RHEA:23560]
  Cofactors: Mg(2+)
  Location: Cell inner membrane; Multi-pass membrane protein
  Function: Joins adenosylcobinamide-GDP and alpha-ribazole to generate adenosylcobalamin (Ado-cobalamin). Also synthesizes adenosylcobalamin 5'-phosphate from adenosylcobinamide-GDP and alpha-ribazole 5'-phosphate.
  Evidence for the pathway: by sequence model
